ITGB5: pathway-derived functional interactions
Reactome functional interaction network. Organism: Homo sapiens.

ITGB5 acts on [catalysis, same complex, shared input] FYN.
ITGB5 is acted on by [activation] LRP1.
ITGB5 is acted on by [catalysis, same complex, shared input] MYH11, MYL10, MYL11, MYL12A, MYL12B, MYL5, MYL6, MYL6B, MYL7, MYL9, PTK2, PTK2B.
ITGB5 is acted on by [expression control] FOS.
ITGB5 is functionally linked, without direction, to [same complex, shared input] ACTB, ACTBL2, ACTG1, ACTN1, ACTN2, ACTN4, CAV1, CCN1, COL10A1, COL11A1, COL11A2, COL12A1, COL13A1, COL14A1, COL15A1, COL16A1, COL17A1, COL18A1, COL1A1, COL1A2, COL20A1, COL27A1, COL2A1, COL3A1, COL4A1, COL4A2, COL4A3, COL4A4, COL4A5, COL4A6, COL5A1, COL5A2, COL5A3, COL6A1, COL6A2, COL6A3, COL8A1, COL8A2, COL9A1, COL9A2, COL9A3, EDIL3, FLNA, FLNB, FN1, LAMA1, LAMA2, LAMA3, LAMA4, LAMA5, LAMB1, LAMB2, LAMB3, LAMB4, LAMC1, LAMC2, LAMC3, LTBP1, NTN4, PLAU, PLAUR, SDC1, SPP1, SRC, TGFB1, TGFB3, VCL, VTN, YES1.
ITGB5 is functionally linked, without direction, to [same complex] CALD1, DMBT1, ITGA1, ITGA10, ITGA11, ITGA2, ITGA2B, ITGA3, ITGA4, ITGA5, ITGA6, ITGA7, ITGA8, ITGA9, ITGAD, ITGAE, ITGAL, ITGAM, ITGAV, ITGAX, LMOD1, PXN, SERPINE1, SORBS1, SORBS3, TLN1, TPM1, TPM2, TPM3, TPM4.
ITGB5 is functionally linked, without direction, to [shared input] LIMS1, PARVA, PARVB.